ABCG5: pathway-derived functional interactions
Reactome functional interaction network. Organism: Homo sapiens.

ABCG5 is functionally linked, without direction, to [same complex] ABCG8.